Snhg1 (MGI:MGI:3763743)
Organism: Mus musculus
Type: Gene Ontology causal activity model

Annotated activities:
- Snhg1 acts causally upstream of or within response to bacterium [PMID 23012479]